Variant: TUBGCP4 mutation
KEGG variant 27229v1, Homo sapiens
Type: Loss of function
Gene: TUBGCP4  tubulin gamma complex component 4

Variations
  mutations; OmimVar: 609610

Networks
  Regulation of kinetochore-microtubule interactions (nt06515)

Diseases
  Autosomal recessive microcephaly and chorioretinopathy (H01880)

References
  Scheidecker S et al. Mutations in TUBGCP4 alter microtubule organization via the gamma-tubulin ring complex in autosomal-recessive microcephaly with chorioretinopathy. Am J Hum Genet 96:666-74 (2015) doi:10.1016/j.ajhg.2015.02.011
